Reaction class: C1b-C2a:C1b-*:C2c-C2c; C2b-C1b:*-*:C1b+C2c-C1b+C2c
KEGG reaction class RC00279 (atom-type changes at the reaction centre, the different atoms and the matched atoms)

Substrate-product pairs:
- Isopentenyl diphosphate / all-trans-Heptaprenyl diphosphate
- Isopentenyl diphosphate / di-trans,poly-cis-Decaprenyl diphosphate
- Isopentenyl diphosphate / all-trans-Hexaprenyl diphosphate
- Isopentenyl diphosphate / all-trans-Octaprenyl diphosphate
- Isopentenyl diphosphate / all-trans-Nonaprenyl diphosphate
- Isopentenyl diphosphate / Geranyl diphosphate
- Isopentenyl diphosphate / Neryl diphosphate
- Isopentenyl diphosphate / all-trans-Pentaprenyl diphosphate
- Isopentenyl diphosphate / di-trans,poly-cis-Octaprenyl diphosphate
- Isopentenyl diphosphate / di-trans,poly-cis-Nonaprenyl diphosphate
- Isopentenyl diphosphate / trans,trans-Farnesyl diphosphate
- Isopentenyl diphosphate / trans,polycis-Polyprenyl diphosphate
- Isopentenyl diphosphate / 2-cis,6-trans-Farnesyl diphosphate
- Isopentenyl diphosphate / ditrans,polycis-Polyprenyl diphosphate
- Isopentenyl diphosphate / all-trans-Decaprenyl diphosphate
- Isopentenyl diphosphate / Geranylgeranyl diphosphate
- Isopentenyl diphosphate / 2-cis,6-cis-Farnesyl diphosphate
- Isopentenyl diphosphate / di-trans,poly-cis-Pentaprenyl diphosphate
- Isopentenyl diphosphate / Nerylneryl diphosphate
- Isopentenyl diphosphate / poly-cis-Polyprenyl diphosphate longer by one C5 unit
- Isopentenyl diphosphate / di-trans,poly-cis-Hexaprenyl diphosphate
- Isopentenyl diphosphate / trans,trans,cis-Geranylgeranyl diphosphate
- Isopentenyl diphosphate / tritrans,heptacis-Undecaprenyl diphosphate
- Isopentenyl diphosphate / di-trans,poly-cis-Undecaprenyl diphosphate
- Isopentenyl diphosphate / di-trans,poly-cis-Heptaprenyl diphosphate

Reactions:
- all-trans-Hexaprenyl diphosphate + Isopentenyl diphosphate <=> all-trans-Heptaprenyl diphosphate + Diphosphate (R05612)
- di-trans,poly-cis-Nonaprenyl diphosphate + Isopentenyl diphosphate <=> di-trans,poly-cis-Decaprenyl diphosphate + Diphosphate (R08753)
- Geranylgeranyl diphosphate + 2 Isopentenyl diphosphate <=> all-trans-Hexaprenyl diphosphate + 2 Diphosphate (R09246)
- trans,trans-Farnesyl diphosphate + 5 Isopentenyl diphosphate <=> all-trans-Octaprenyl diphosphate + 5 Diphosphate (R09248)
- Geranylgeranyl diphosphate + 5 Isopentenyl diphosphate <=> all-trans-Nonaprenyl diphosphate + 5 Diphosphate (R09251)
- Dimethylallyl diphosphate + Isopentenyl diphosphate <=> Diphosphate + Geranyl diphosphate (R01658)
- trans,trans-Farnesyl diphosphate + 4 Isopentenyl diphosphate <=> all-trans-Heptaprenyl diphosphate + 4 Diphosphate (R09247)
- Dimethylallyl diphosphate + Isopentenyl diphosphate <=> Diphosphate + Neryl diphosphate (R01659)
- Geranylgeranyl diphosphate + Isopentenyl diphosphate <=> all-trans-Pentaprenyl diphosphate + Diphosphate (R07475)
- di-trans,poly-cis-Heptaprenyl diphosphate + Isopentenyl diphosphate <=> di-trans,poly-cis-Octaprenyl diphosphate + Diphosphate (R08751)
- all-trans-Pentaprenyl diphosphate + Isopentenyl diphosphate <=> all-trans-Hexaprenyl diphosphate + Diphosphate (R05613)
- di-trans,poly-cis-Octaprenyl diphosphate + Isopentenyl diphosphate <=> di-trans,poly-cis-Nonaprenyl diphosphate + Diphosphate (R08752)
- Geranyl diphosphate + Isopentenyl diphosphate <=> Diphosphate + trans,trans-Farnesyl diphosphate (R02003)
- 2-cis,6-trans-Farnesyl diphosphate + n Isopentenyl diphosphate <=> n Diphosphate + trans,polycis-Polyprenyl diphosphate (R09731)
- Geranyl diphosphate + Isopentenyl diphosphate <=> 2-cis,6-trans-Farnesyl diphosphate + Diphosphate (R08528)
- trans,trans-Farnesyl diphosphate + n Isopentenyl diphosphate <=> ditrans,polycis-Polyprenyl diphosphate + n Diphosphate (R05556)
- all-trans-Nonaprenyl diphosphate + Isopentenyl diphosphate <=> all-trans-Decaprenyl diphosphate + Diphosphate (R08747)
- trans,trans-Farnesyl diphosphate + Isopentenyl diphosphate <=> Diphosphate + Geranylgeranyl diphosphate (R02061)
- Dimethylallyl diphosphate + 2 Isopentenyl diphosphate <=> 2 Diphosphate + 2-cis,6-cis-Farnesyl diphosphate (R09633)
- Neryl diphosphate + Isopentenyl diphosphate <=> Diphosphate + 2-cis,6-cis-Farnesyl diphosphate (R12638)
- trans,trans,cis-Geranylgeranyl diphosphate + Isopentenyl diphosphate <=> di-trans,poly-cis-Pentaprenyl diphosphate + Diphosphate (R08748)
- Dimethylallyl diphosphate + 3 Isopentenyl diphosphate <=> 3 Diphosphate + Nerylneryl diphosphate (R11940)
- poly-cis-Polyprenyl diphosphate + Isopentenyl diphosphate <=> poly-cis-Polyprenyl diphosphate longer by one C5 unit + Diphosphate (R08400)
- Dimethylallyl diphosphate + 5 Isopentenyl diphosphate <=> all-trans-Hexaprenyl diphosphate + 5 Diphosphate (R13302)
- di-trans,poly-cis-Pentaprenyl diphosphate + Isopentenyl diphosphate <=> di-trans,poly-cis-Hexaprenyl diphosphate + Diphosphate (R08749)
- trans,trans-Farnesyl diphosphate + Isopentenyl diphosphate <=> trans,trans,cis-Geranylgeranyl diphosphate + Diphosphate (R05555)
- 2-cis,6-cis-Farnesyl diphosphate + Isopentenyl diphosphate <=> Diphosphate + Nerylneryl diphosphate (R12639)
- trans,trans-Farnesyl diphosphate + 3 Isopentenyl diphosphate <=> all-trans-Hexaprenyl diphosphate + 3 Diphosphate (R09245)
- all-trans-Octaprenyl diphosphate + Isopentenyl diphosphate <=> Diphosphate + all-trans-Nonaprenyl diphosphate (R07267)
- Geranylgeranyl diphosphate + 7 Isopentenyl diphosphate <=> 7 Diphosphate + tritrans,heptacis-Undecaprenyl diphosphate (R09730)
- all-trans-Octaprenyl diphosphate + Diphosphate <=> all-trans-Heptaprenyl diphosphate + Isopentenyl diphosphate (R05611)
- di-trans,poly-cis-Decaprenyl diphosphate + Isopentenyl diphosphate <=> Diphosphate + di-trans,poly-cis-Undecaprenyl diphosphate (R07269)
- di-trans,poly-cis-Hexaprenyl diphosphate + Isopentenyl diphosphate <=> di-trans,poly-cis-Heptaprenyl diphosphate + Diphosphate (R08750)

Pathways:
- Terpenoid backbone biosynthesis (rn00900)
- Metabolic pathways (rn01100)
- Biosynthesis of secondary metabolites (rn01110)

Orthologs:
- farnesyl diphosphate synthase [EC:2.5.1.1 2.5.1.10] (K00787)
- farnesyl diphosphate synthase [EC:2.5.1.1 2.5.1.10] (K00795)
- geranylgeranyl diphosphate synthase, type III [EC:2.5.1.1 2.5.1.10 2.5.1.29] (K00804)
- heptaprenyl diphosphate synthase component 1 [EC:2.5.1.30] (K00805)
- undecaprenyl diphosphate synthase [EC:2.5.1.31] (K00806)
- octaprenyl-diphosphate synthase [EC:2.5.1.90] (K02523)
- hexaprenyl diphosphate synthase [EC:2.5.1.82 2.5.1.83] (K05355)
- all-trans-nonaprenyl-diphosphate synthase [EC:2.5.1.84 2.5.1.85] (K05356)
- ditrans,polycis-polyprenyl diphosphate synthase [EC:2.5.1.87] (K11778)
- short-chain Z-isoprenyl diphosphate synthase [EC:2.5.1.68] (K12503)
- decaprenyl-diphosphate synthase subunit 1 [EC:2.5.1.91] (K12504)
- decaprenyl-diphosphate synthase subunit 2 [EC:2.5.1.91] (K12505)
- geranylgeranyl diphosphate synthase, type I [EC:2.5.1.1 2.5.1.10 2.5.1.29] (K13787)
- geranylgeranyl diphosphate synthase, type II [EC:2.5.1.1 2.5.1.10 2.5.1.29] (K13789)
- geranyl diphosphate synthase [EC:2.5.1.1] (K14066)
- (2Z,6Z)-farnesyl diphosphate synthase [EC:2.5.1.92] (K15887)
- tritrans,polycis-undecaprenyl-diphosphate synthase [geranylgeranyl-diphosphate specific] [EC:2.5.1.89] (K15888)
- dehydrodolichyl diphosphate syntase complex subunit NUS1 [EC:2.5.1.87] (K19177)
- hexaprenyl diphosphate synthase [EC:2.5.1.82] (K21268)
- trans,polycis-polyprenyl diphosphate synthase [EC:2.5.1.88] (K21273)
- hexaprenyl diphosphate synthase small subunit [EC:2.5.1.83] (K21274)
- hexaprenyl diphosphate synthase large subunit [EC:2.5.1.83] (K21275)
- heptaprenyl diphosphate synthase component 2 [EC:2.5.1.30] (K24873)
- geranylfarnesyl diphosphate synthase [EC:2.5.1.81] (K28131)
